(R)-benzodiazepinedione + dimethylallyl diphosphate = (2R,3S,11R)-aszonalenin + diphosphate
Rhea reaction RHEA:73187

Participants:
- (R)-benzodiazepinedione [(3R)-3-(1H-Indol-3-ylmethyl)-3H-1,4-benzodiazepine-2,5-diol]: CHEBI:188914; formula C18H15N3O2, charge 0; SMILES O=C1N[C@H](Cc2c[nH]c3ccccc23)C(=O)Nc2ccccc21
- dimethylallyl diphosphate [prenyl diphosphate(3−)]: CHEBI:57623; formula C5H9O7P2, charge -3; SMILES CC(C)=CCOP(=O)([O-])OP(=O)([O-])[O-]
- (2R,3S,11R)-aszonalenin [(2R,3S,11R)-aszonalenin zwitterion]: CHEBI:192681; formula C23H23N3O2, charge 0; SMILES C=CC(C)(C)[C@]12C[C@@H]3C([O-])=[NH+]c4ccccc4C(=O)N3[C@H]1Nc1ccccc12
- diphosphate [diphosphate(3−)]: CHEBI:33019; formula HO7P2, charge -3; SMILES O=P([O-])([O-])OP(=O)([O-])O
Reaction SMILES (left to right): O=C1N[C@H](CC2=CNC3=CC=CC=C23)C(=O)NC2=CC=CC=C12.CC(C)=CCOP(=O)([O-])OP(=O)([O-])[O-]>>[H][C@]12C[C@]3(C(C)(C)C=C)C4=CC=CC=C4N[C@]3([H])N1C(=O)C1=CC=CC=C1/[NH+]=C\2[O-].O=P([O-])([O-])OP(=O)([O-])O
Status: approved, chemically balanced.
Cross-references: MetaCyc RXN-15668

Enzymes curated in Swiss-Prot (1 proteins, 1 organisms):
- Aspergillus fischeri (strain ATCC 1020 / DSM 3700 / CBS 544.65 / FGSC A1164 / JCM 1740 / NRRL 181 / WB 181) (Neosartorya fischeri): anaPT, Indole diterpene prenyltransferase anaPT (A1DN10; physiological direction left-to-right; experimental; PMID:19421461)

Literature: PMID:20024094, PMID:19421461, PMID:24014429, PMID:19001367
